microRNA: hsa-miR-4726-5p
Species: Homo sapiens
Database: miRTarBase
Content: experimentally tested microRNA to target interactions; genes are those of the organism named

Weak evidence from HITS-CLIP, PMID 19536157 (4):
EIF1AD, OTOF, SAMD4A, ZNF154

Weak evidence from HITS-CLIP, PMID 23313552 (6):
LMBR1L, KLHL15, CDKN2B, ATXN2, PDE4C, SLC39A1

Weak evidence from HITS-CLIP, PMID 23706177 (1):
- EIF4EBP1 (eukaryotic translation initiation factor 4E binding protein 1)

Weak evidence from HITS-CLIP, PMID 23824327 (20):
AAK1, APOBEC3F, ATP5F1A, ATP6V0A2, BRMS1L, CD3D, CSRP1, DARS1, GINM1, KIF1C, MED16, SGPL1, SH3BP2, TACO1, TMEM41B, UGDH, ZMAT2, ZNF878, ZSCAN22, ZYG11B

Weak evidence from PAR-CLIP, PMID 20371350 (1):
FANCA

Weak evidence from PAR-CLIP, PMID 21572407 (5):
HOXA3, HSPA4L, TJAP1, ZNF410, ZNF585B

Weak evidence from PAR-CLIP, PMID 22012620 (3):
MBL2, OSBPL5, RAB15

Weak evidence from PAR-CLIP, PMID 22100165 (1):
CENPN

Weak evidence from PAR-CLIP, PMID 22291592 (4):
ZBTB40, TLN2, BCL11B, TMEM67

Weak evidence from PAR-CLIP, PMID 23446348 (10):
- ANKRD52 (ankyrin repeat domain 52)
- ARRDC2 (arrestin domain containing 2)
- CCL5 (C-C motif chemokine ligand 5)
- DARS2 (aspartyl-tRNA synthetase 2, mitochondrial)
- FAM89A (family with sequence similarity 89 member A)
- FOS (Fos proto-oncogene, AP-1 transcription factor subunit)
- FXYD5 (FXYD domain containing ion transport regulator 5)
- ORAI2 (ORAI calcium release-activated calcium modulator 2)
- SLIT1 (slit guidance ligand 1)
- WSB1 (WD repeat and SOCS box containing 1)

Weak evidence from PAR-CLIP, PMID 23592263 (29):
- ABT1 (activator of basal transcription 1)
- ASB16 (ankyrin repeat and SOCS box containing 16)
- ATG7 (autophagy related 7)
- C1orf226 (chromosome 1 open reading frame 226)
- CDC5L (cell division cycle 5 like)
- CERS1 (ceramide synthase 1)
- CNNM4 (cyclin and CBS domain divalent metal cation transport mediator 4)
- COX10 (cytochrome c oxidase assembly factor heme A:farnesyltransferase COX10)
- DUSP2 (dual specificity phosphatase 2)
- EEPD1 (endonuclease/exonuclease/phosphatase family domain containing 1)
- EFNB1 (ephrin B1)
- FSTL4 (follistatin like 4)
- GATAD2A (GATA zinc finger domain containing 2A)
- ITM2C (integral membrane protein 2C)
- ITPRIP (inositol 1,4,5-trisphosphate receptor interacting protein)
- MLLT1 (MLLT1 super elongation complex subunit)
- NDUFA11 (NADH:ubiquinone oxidoreductase subunit A11)
- NOC2L (NOC2 like nucleolar associated transcriptional repressor)
- PHYHIP (phytanoyl-CoA 2-hydroxylase interacting protein)
- POLR2J3 (RNA polymerase II subunit J3)
- PPIC (peptidylprolyl isomerase C)
- RAD50 (RAD50 double strand break repair protein)
- SAMD4B (sterile alpha motif domain containing 4B)
- SRCIN1 (SRC kinase signaling inhibitor 1)
- TAF8 (TATA-box binding protein associated factor 8)
- TMEM254 (transmembrane protein 254)
- UBTF (upstream binding transcription factor)
- UPK3BL1 (uroplakin 3B like 1)
- WFIKKN2 (WAP, follistatin/kazal, immunoglobulin, kunitz and netrin domain containing 2)

Weak evidence from PAR-CLIP, PMID 23708386 (1):
PADI3

Weak evidence from PAR-CLIP, PMID 24398324 (1):
- NPHP3 (nephrocystin 3)

Weak evidence from PAR-CLIP, PMID 26701625 (25):
ARPIN, CCT7, CDR2L, CTXN1, FKBP8, FURIN, GRAMD1B, HDGF, KLC2, MARCKSL1, MTHFD1, NACC1, NCKAP5L, NPLOC4, PDGFB, RAB1B, RALBP1, RHOA, SART3, SMC1A, SMCR8, TMEM201, TOMM40, ZBTB20, ZNF787

Weak evidence from PAR-CLIP, PMID 27292025 (8):
- CELF3 (CUGBP Elav-like family member 3)
- FAM193B (family with sequence similarity 193 member B)
- FBXO48 (F-box protein 48)
- FLCN (folliculin)
- LIPG (lipase G, endothelial type)
- MRPS23 (mitochondrial ribosomal protein S23)
- POP5 (POP5 ribonuclease P/MRP subunit)
- TTC22 (tetratricopeptide repeat domain 22)
